Equation: choline + acetyl-CoA = acetylcholine + CoA
Left side:
- choline: CHEBI:15354; formula C5H14NO, charge 1; SMILES C[N+](C)(C)CCO
- acetyl-CoA [acetyl-CoA(4−)]: CHEBI:57288; formula C23H34N7O17P3S, charge -4; SMILES CC(=O)SCCNC(=O)CCNC(=O)[C@H](O)C(C)(C)COP(=O)([O-])OP(=O)([O-])OC[C@H]1O[C@@H](n2cnc3c(N)ncnc32)[C@H](O)[C@@H]1OP(=O)([O-])[O-]
Right side:
- acetylcholine: CHEBI:15355; formula C7H16NO2, charge 1; SMILES CC(=O)OCC[N+](C)(C)C
- CoA [coenzyme A(4−)]: CHEBI:57287; formula C21H32N7O16P3S, charge -4; SMILES CC(C)(COP(=O)([O-])OP(=O)([O-])OC[C@H]1O[C@@H](n2cnc3c(N)ncnc32)[C@H](O)[C@@H]1OP(=O)([O-])[O-])[C@@H](O)C(=O)NCCC(=O)NCCS
Reaction SMILES (left to right): C[N+](C)(C)CCO.CC(=O)SCCNC(=O)CCNC(=O)[C@H](O)C(C)(C)COP(=O)([O-])OP(=O)([O-])OC[C@H]1O[C@@H](N2C=NC3=C2N=CN=C3N)[C@H](O)[C@@H]1OP(=O)([O-])[O-]>>CC(=O)OCC[N+](C)(C)C.CC(C)(COP(=O)([O-])OP(=O)([O-])OC[C@H]1O[C@@H](N2C=NC3=C2N=CN=C3N)[C@H](O)[C@@H]1OP(=O)([O-])[O-])[C@@H](O)C(=O)NCCC(=O)NCCS
Status: approved, chemically balanced.

Enzymes curated in Swiss-Prot (8 proteins, 8 organisms):
- Drosophila melanogaster (Fruit fly): ChAT (P07668; physiological direction left-to-right; experimental; PMID:1851526)
- Homo sapiens (Human): CHAT (P28329; experimental; PMID:17144655)
- Caenorhabditis elegans: cha-1 (P32756; by similarity)
- Danio rerio (Zebrafish) (Brachydanio rerio): chat (B2ZGJ1)
- Gallus gallus (Chicken): CHAT (Q90YJ9)
- Mus musculus (Mouse): Chat (Q03059)
- Rattus norvegicus (Rat): Chat (P32738)
- Sus scrofa (Pig): CHAT (P13222)

Literature: PMID:15477102, PMID:1851526, PMID:17144655

Enzyme classification: EC 2.3.1.6, choline O-acetyltransferase
Gene Ontology function: GO:0004102 choline O-acetyltransferase activity
Cross-references: Reactome R-HSA-264622.3; MetaCyc CHOLINE-O-ACETYLTRANSFERASE-RXN; KEGG R01023
Rhea entry RHEA:18821.
